Autophagy Intertwines with Different Diseases
Autophagy Intertwines with Different Diseases—Recent Strategies for Therapeutic Approaches. Janani Ramesh, et al. Diseases. 2019 Mar;7(1):15. PMC6473623, F2

The interconnection of autophagy-related proteins in (A) neurological diseases, (B) cancer, (C) renal disease, and (D) infectious diseases. All these figures represent the critical events and key molecules which are connected between autophagy and diseases. In panel 2A, the autophagy proteins, namely LC3-II, BECN1, ATG 13 complex, LAMP2, ATG10, ATG12, ATG7, and ATG5, have been predicted to interlink with neurological diseases-related molecules, such as AMBRA, GABARAPL, VPS18, VPS39, VPS33A, OPTN, KEAP1, Rab5, TRIM55, TRIM33, AKT1S1, APOL1, AIM2, MAP1B, and others. In panel 2B, autophagy proteins, namely LC3-II, BECN1, ATG 13 complex, LAMP2, ATG10, ATG12, ATG7, and ATG5, have been predicted to interlink with cancer-related molecules, such as APOBEC3B, VPS41, TRIM55, TRIM16, AKT1S1, APOL1, APOL6, ATG14, CNN3, MAP1B, ROBO3, SYNPO2, PUM2, SAFB2, and others. In panel 2C, autophagy proteins, namely LC3-II, BECN1, ATG 13 complex, LAMP2, ATG10, ATG12, ATG7, and ATG5, have been predicted to interlink with renal disease-related molecules, such as APOBEC3B, TAB3, VPS33A, TRIM16, WDR41, WIP12, STK4, TFEB, SNAPC4, PIK3C2A, PINK1, MDK, OPTN, KEAP1, FNIP-1, and others. In panel 2D, autophagy proteins, namely LC3-II, BECN1, ATG 13 complex, LAMP2, ATG10, ATG12, ATG7, and ATG5, have been predicted to interlinks with infectious disease-related molecules, such as TLR, UVRAG, WNK1, TP63, TP73, TRIM5, SERPINB3, Rab5, RPL3, IL-18, CXCR3, APOL1, ACTN1, ACTR2, BST2, BID, ATXN1, CAT, CHMP3, NCL, ITLN1, LNX2, PARG, and others. Using a build tool in the pathway developer of IPA (Ingenuity Pathway Analysis), the Autophagy–Canonical pathway was developed; then, the grow tool was used to connect the autophagy-related proteins to the neurological diseases, cancer, renal diseases, and infectious diseases pathways.

Text mining of the figure suggests these Homo sapiens genes: ATG13, ULK1, LAMP2, ATG12, ATG10, ATG5, ATG7, ATG16L1, STX17, WIPI1, WDFY3, AIM2, DVL2, BMF, MEFV, SYNPO2, SAFB2, TAB2, TRAPPC12, TUFM, ACD, ATG3, HSBP1, ATM
